Organism: Streptomyces coelicolor (strain ATCC BAA-471 / A3(2) / M145)

Sub-pathway: N-acetyl-alpha-D-glucosamine 1-phosphate from alpha-D-glucosamine 6-phosphate (route II)
Step 2 of 2: Bifunctional protein GlmU, gene glmU (SCO3122), UniProt Q8CJX6, EC 2.7.7.23, 2.3.1.157
  alpha-D-glucosamine 1-phosphate + acetyl-CoA = N-acetyl-alpha-D-glucosamine 1-phosphate + CoA + H(+) [RHEA:13725]
  N-acetyl-alpha-D-glucosamine 1-phosphate + UTP + H(+) = UDP-N-acetyl-alpha-D-glucosamine + diphosphate [RHEA:13509]
  Cofactors: Mg(2+)
  Location: Cytoplasm
  Evidence for the pathway: by sequence model

Sub-pathway: UDP-N-acetyl-alpha-D-glucosamine from N-acetyl-alpha-D-glucosamine 1-phosphate
Step 1 of 1: Bifunctional protein GlmU, gene glmU (SCO3122), UniProt Q8CJX6, EC 2.7.7.23, 2.3.1.157
  alpha-D-glucosamine 1-phosphate + acetyl-CoA = N-acetyl-alpha-D-glucosamine 1-phosphate + CoA + H(+) [RHEA:13725]
  N-acetyl-alpha-D-glucosamine 1-phosphate + UTP + H(+) = UDP-N-acetyl-alpha-D-glucosamine + diphosphate [RHEA:13509]
  Cofactors: Mg(2+)
  Location: Cytoplasm
  Function: Catalyzes the last two sequential reactions in the de novo biosynthetic pathway for UDP-N-acetylglucosamine (UDP-GlcNAc). The C-terminal domain catalyzes the transfer of acetyl group from acetyl coenzyme A to glucosamine-1-phosphate (GlcN-1-P) to produce N-acetylglucosamine-1-phosphate (GlcNAc-1-P), which is converted into UDP-GlcNAc by the transfer of uridine 5-monophosphate (from uridine 5-triphosphate), a reaction catalyzed by the N-terminal domain.
  Evidence for the pathway: by sequence model

Pathway: UDP-N-acetyl-alpha-D-glucosamine biosynthesis (nucleotide-sugar biosynthesis) in Streptomyces coelicolor (strain ATCC BAA-471 / A3(2) / M145).
